H2BC17 (histone cluster 1, H2bo)
Signalling relations curated in SPIKE. Organism: Homo sapiens.

Interacts with: TAF1 (IP) [PMID 16713569]